Organism: Streptococcus pneumoniae (strain Taiwan19F-14)

Sub-pathway: carbamoyl phosphate from bicarbonate
Step 1 of 1: Carbamoyl phosphate synthase large chain, gene carB (SPT_0952), UniProt C1CR31, EC 6.3.4.16, 6.3.5.5
  hydrogencarbonate + L-glutamine + 2 ATP + H2O = carbamoyl phosphate + L-glutamate + 2 ADP + phosphate + 2 H(+) [RHEA:18633]
  hydrogencarbonate + NH4(+) + 2 ATP = carbamoyl phosphate + 2 ADP + phosphate + 2 H(+) [RHEA:18029]
  Cofactors: Mg(2+), Mn(2+)
  Function: Large subunit of the glutamine-dependent carbamoyl phosphate synthetase (CPSase). CPSase catalyzes the formation of carbamoyl phosphate from the ammonia moiety of glutamine, carbonate, and phosphate donated by ATP, constituting the first step of 2 biosynthetic pathways, one leading to arginine and/or urea and the other to pyrimidine nucleotides. The large subunit (synthetase) binds the substrates ammonia (free or transferred from glutamine from the small subunit), hydrogencarbonate and ATP and carries out an ATP-coupled ligase reaction, activating hydrogencarbonate by forming carboxy phosphate which reacts with ammonia to form carbamoyl phosphate.
  Evidence for the pathway: by sequence model

Pathway: L-arginine biosynthesis (amino-acid biosynthesis) in Streptococcus pneumoniae (strain Taiwan19F-14).
